Pathway: 7-cyano-7-deazaguanine biosynthesis
Organism: Chlorobium luteolum (strain DSM 273 / BCRC 81028 / 2530) (Pelodictyon luteolum)

Class: Purine metabolism

Member: 7-cyano-7-deazaguanine synthase, gene queC (Plut_0543), UniProt Q3B5F4, EC 6.3.4.20
  7-carboxy-7-carbaguanine + NH4(+) + 2 ATP => 7-cyano-7-carbaguanine + 2 AMP + 2 diphosphate + 2 H(+) [RHEA:27982]
  7-carboxy-7-carbaguanine + ATP + H(+) => 7-carboxyadenylyl-7-carbaguanine + diphosphate [RHEA:85175]
  7-carboxyadenylyl-7-carbaguanine + NH4(+) => 7-amido-7-carbaguanine + AMP + 2 H(+) [RHEA:85179]
  7-amido-7-carbaguanine + ATP => 7-iminomethyladenylyl-7-carbaguanine + diphosphate [RHEA:85183]
  7-iminomethyladenylyl-7-carbaguanine => 7-cyano-7-carbaguanine + AMP + H(+) [RHEA:85187]
  Cofactors: Zn(2+)
  Function: Catalyzes the ATP-dependent conversion of 7-carboxy-7-deazaguanine (CDG) to 7-cyano-7-deazaguanine (preQ(0)).
  Evidence for the pathway: by sequence model
